Pathway: LPS lipid A biosynthesis
Organism: Bacillus thuringiensis subsp. konkukian (strain 97-27)

Class: Bacterial outer membrane biogenesis

Member: Bifunctional protein GlmU, gene glmU (BT9727_0044), UniProt Q6HPW8, EC 2.7.7.23, 2.3.1.157
  alpha-D-glucosamine 1-phosphate + acetyl-CoA = N-acetyl-alpha-D-glucosamine 1-phosphate + CoA + H(+) [RHEA:13725]
  N-acetyl-alpha-D-glucosamine 1-phosphate + UTP + H(+) = UDP-N-acetyl-alpha-D-glucosamine + diphosphate [RHEA:13509]
  Cofactors: Mg(2+)
  Location: Cytoplasm
  Evidence for the pathway: by sequence model
